Berberine sulfate hydrate (JAN)
KEGG drug D03293
Also called: Erben (TN)

Properties:
- Formula: (C20H18NO4)2. SO4. xH2O

Efficacy:
- Antidiarrheal

Classification:
- Therapeutic category of drugs in Japan > 2  Agents affecting individual organs > 23  Digestive organ agents > 231  Antidiarrheals, intestinal regulators > 2314  Berberines
- Classification of Japanese OTC drugs > Agents for ophthalmologic use > 62 General eye drops
- Risk category of Japanese OTC drugs > Second-class OTC drugs > Inorganic and organic chemicals > Berberine
- Risk category of Japanese OTC drugs > Third-class OTC drugs > Inorganic and organic chemicals > Coptis rhizome

Comment:
- Therapeutic category: 2314
- Chemical structure group: DG01773
- Product (DG01773): D03293<JP>

Cross-references:
- PubChem: 17397444
- LigandBox: D03293
